Signaling by Complement
Organism: Homo sapiens
Source: CellPhoneDB v5

Ligand -> receptor pairs (+ joins subunits):
- C1QL1 -> ADGRB3 (ligand-receptor)
- C3 -> C3AR1 (ligand-receptor)
- C3 -> C5AR2 (ligand-receptor)
- C3 -> ITGB2+ITGAM (ligand-receptor)
- C5 -> C5AR1 (ligand-receptor)
- C5 -> C5AR2 (ligand-receptor)
- C4A -> C5AR2 (ligand-receptor)
- C1QL3 -> ADGRB3 (ligand-receptor)
- C1QL2 -> ADGRB3 (ligand-receptor)
- C1QL4 -> ADGRB3 (ligand-receptor)

Ligand-side genes: C1QL1 (C1q-related factor); C1QL2 (Complement C1q-like protein 2); C1QL3 (Complement C1q-like protein 3); C1QL4 (Complement C1q-like protein 4); C3 (Complement C3); C4A (Complement C4-A); C5 (Complement C5)
Receptor genes: ADGRB3 (Adhesion G protein-coupled receptor B3); C3AR1 (C3a anaphylatoxin chemotactic receptor); C5AR1 (C5a anaphylatoxin chemotactic receptor 1); C5AR2 (C5a anaphylatoxin chemotactic receptor 2); ITGAM (Integrin alpha-M); ITGB2 (Integrin beta-2)